MNXR179031: TRANS-RXNAVI-27596.ce.brachyexp.LINEAR-ALPHA-GLUCAN_LINEAR-ALPHA-GLUCAN

Reaction: PMF (MNXM01) [side 1] + linear alpha-glucan (MNXM527961) [side 2] = PMF (MNXM01) [side 2] + linear alpha-glucan (MNXM527961) [side 1]
Mass and charge balanced. Transport between compartments.
Compounds:
- PMF (MNXM01; mnx:PMF), H, charge 1, SMILES [H+]
- linear alpha-glucan (MNXM527961; seedM:cpd29323)

The same reaction in each source database:
- ModelSEED rxn29846 (TRANS-RXNAVI-27596.ce.brachyexp.LINEAR-ALPHA-GLUCAN_LINEAR-ALPHA-GLUCAN): H+ [inside] + linear alpha-glucan [outside] = H+ [outside] + linear alpha-glucan [inside]
